Data on one enzyme class from the literature (BRENDA)
Reaction: L-carnitineamide + H2O = L-carnitine + NH3 + H+
Substrates and products in Bacteria: L-carnitine amide + H2O -> L-carnitine + NH3 [Joeres 1994, Joeres 1995, Kula 1996]
Inhibitors (-) in Bacteria: 1,10-phenanthroline (10 mM, 18% loss of activity) [Joeres 1994]; 5,5'-dithiobis(2-nitrobenzoate) (1 mM, 66% loss of activity) [Joeres 1994]; CoCl2 (10 mM, 24% loss of activity) [Joeres 1994]; EDTA (10 mM, 27% loss of activity) [Joeres 1994]; FeCl2 (10 mM, 43% loss of activity) [Joeres 1994]; glutathione (10 mM, 28% loss of activity) [Joeres 1994]; HgCl2 (1 mM, complete loss of activity) [Joeres 1994]; iodoacetate (1 mM, 28% loss of activity) [Joeres 1994]; KCN (10 mM, 12% loss of activity) [Joeres 1994]; MnCl2 (10 mM, 24% loss of activity) [Joeres 1994]; p-hydroxymercuribenzoate (1 mM, 49% loss of activity) [Joeres 1994]; phenylmethanesulfonyl fluoride (1 mM, 77% loss of activity) [Joeres 1994]; ZnCl2 (1 mM, 94% loss of activity) [Joeres 1994]; D-carnitine [Joeres 1995]; D-Carnitine amide [Joeres 1995]; L-carnitine [Joeres 1995]
KM in Bacteria: 11.6 mM for L-Carnitine amide [Joeres 1994]; 11.3 mM for L-Carnitine amide [Kula 1996]
Specific activity in Bacteria: 328 µmol/min/mg [Joeres 1994]
Subunits in Bacteria: dimer (2 * 66000, SDS-PAGE) [Joeres 1994]
Molecular weight in Bacteria: 66000 Da (2 * 66000, SDS-PAGE) [Joeres 1994]; 125000 Da (gel filtration) [Joeres 1994]
pH optimum in Bacteria: 8.5 [Joeres 1994, Joeres 1995]
pH range in Bacteria: 6-10 (pH 6.0: about 40% of maximal activity, pH 10.0: about 35% of maximal activity) [Joeres 1994]
Temperature optimum in Bacteria: 40 °C [Joeres 1994]
Temperature range in Bacteria: 20-50 °C (about 40% of maximal activity at 20°C and at 50°C) [Joeres 1994]
pH stability in Bacteria: 5-9.5 (30°C, 30 min, less than 20% loss of activity in the pH-range 5.0-9.5) [Joeres 1994]
Thermal stability in Bacteria: 25 °C (in absence of substrate, half-life: 2.6 days) [Joeres 1994]; 30 °C (stable up to) [Joeres 1994]
Stability in Bacteria: during continuous conversion in an enzyme-membrane reactor, the half-life of the catalyst is around 55 hours under unoptimized conditions [Kula 1996]
Storage in Bacteria: -20°C, stable for several months [Joeres 1994]; 25°C, in absence of substrate, half-life is 2.6 days [Joeres 1994]
Application in Bacteria: synthesis (the enzyme is a valuable tool for L-carnitine production) [Kula 1996]

Enzyme: EC 3.5.1.73: carnitinamidase.
Class: Hydrolases > Acting on carbon-nitrogen bonds, other than peptide bonds > In linear amides
Synonyms: amidase, L-carnitin-, carnitine amidase, L-carnitine amidase
Protein in Bacteria: DSM 6230, unidentified [Joeres 1994, Joeres 1995]; studied in [Kula 1996]

References:
[Joeres 1994] Joeres, U.; Kula, M.R. Purification and characterisation of a microbial L-carnitine amidase (1994), Appl. Microbiol. Biotechnol., 40, 606-610.
[Joeres 1995] Joeres, U.; Bommarius, A.S.; Thoemmes, J.; Kula, M.R. Studies on the kinetics and application of L-carnitine amidase for the production of L-carnitine (1995), Biocatal. Biotransform., 12, 27-36.
[Kula 1996] Kula, M.R.; Joeres, U.; Stelkes-Ritter, U. New microbial amidases (1996), Ann. N. Y. Acad. Sci., 799, 725-728.